Thioredoxin reductase 2, mitochondrial (gene TXNRD2, UniProt Q9N2I8, BMDBP00501)

Organism: Bos taurus
Type: enzyme
EC: 1.8.1.9
General function: Energy production and conversion
Specific function: Involved in the control of reactive oxygen species levels and the regulation of mitochondrial redox homeostasis (By similarity). Maintains thioredoxin in a reduced state. May play a role in redox-regulated cell signaling.

Reactions:
Oxidized glutathione + NADPH <=> 2 Glutathione + NADP

Associated metabolites:
NADP; NADPH; Magnesium; FAD; Selenium; Selenocysteine

Pathways:
Glutamate Metabolism (SMP0087169); Glutathione Metabolism (SMP0087167)